ydfI regulon
Bacillus subtilis 168, SubtiWiki

two-component response regulator

Regulator gene: two-component response regulator [YdfH]
Locus: BSU_05420

Activated targets (1):
- ydfJ (BSU_05430), phospholipid efflux pump
